NADH kinase
EC 2.7.1.86
Class: Transferases > Transferring phosphorus-containing groups > Phosphotransferases with an alcohol group as acceptor
Systematic name: ATP:NADH 2'-phosphotransferase
Also called: reduced nicotinamide adenine dinucleotide kinase (phosphorylating); DPNH kinase; reduced diphosphopyridine nucleotide kinase; NADH kinase

Reaction
* ATP + NADH = ADP + NADPH

Reactions in KEGG
* ATP + NADH <=> ADP + NADPH (R00105)

Substrates
* ATP; NADH

Products
* ADP; NADPH

Comment
* CTP, ITP, UTP and GTP can also act as phosphate donors (in decreasing order of activity). The enzyme is specific for NADH. Activated by acetate.

Orthologs
* NADH kinase (POS5, K19386): budding yeast POS5

History
* EC 2.7.1.86 created 1976 (EC 2.7.1.96 created 1978, incorporated 1978)

References
* Griffiths MM and Bernofsky C. Purification and properties of reduced diphosphopyridine nucleotide kinase from yeast mitochondria. J Biol Chem 247:1473-8 (1972) PMID:4335000
